Escitalopram
Rattus norvegicus, Comparative Toxicogenomics Database, MeSH D000089983

Escitalopram results in decreased expression of mRNA:
- Abl1, Apc2, Aurka, Bard1, Birc5, Bmp7, Casp3, Cav2, Ccna2, Ccnd1, Ccne1, Ccne2, Cks1b, Col4a1, Col4a2, Ctbp2, Cxcl12, Dapk1, Dvl1, E2f1, E2f8, Erbb2, Fgfr1, Fzd1, Igf2, Mmp2, Msh2, Msh3, Mybl2, Mycn, Pdgfrl, Rad51, Runx1, Skp2, Smo, Tgfb2, Traf4, Wnt6 (PMID 28467792)

Escitalopram results in increased expression of mRNA:
- Adcy5, Bad, Bcl2l1, Cdkn1b, Csf2ra, Fadd, Fgf9, Fos, Grb2, Hras, Ikbkb, Jak1, Jun, Kitlg, Lamtor1, Lamtor3, Lamtor4, Lamtor5, Map2k1, Mdm2, Myc, Nfkbia, Pik3ca, Prkca, Prkcd, Raf1, Rala, Ralgds, Rbx1, Slc2a1, Smad4, Sos2, Stat3, Sufu, Vegfa (PMID 28467792)

Effects on cell and tissue processes:
- Escitalopram results in increased negative regulation of cell population proliferation, in Cell Line, Tumor (PMID 28467792)
